Reaction: NADH (MNXM10) + 24-methylenecycloartanol (MNXM1108276) + FERRICYTOCHROME-B5 (MNXM726595) + O2 (MNXM735438) = 4alpha-hydroxymethyl,4beta,14alpha-dimethyl-9beta,19-cyclo-5alpha-ergost-24(24(1))-en-3beta-ol (MNXM726088) + FERROCYTOCHROME-B5 (MNXM726613) + NAD(+) (MNXM8) + H2O (WATER)
Not balanced or not checked.

The same reaction in each source database:
- ModelSEED: NADH + O2 + H+ + 24-Methylenecycloartanol + FERRICYTOCHROME-B5 = H2O + NAD + 4alpha-hydroxymethyl,4beta,14alpha-dimethyl-9beta,19-cyclo-5alpha-ergost-24(241)-en-3beta-ol + FERROCYTOCHROME-B5

Names: RXN-11926.c
EC numbers: 1.14.13.-
Source identifiers: ModelSEED rxn22237
MetaNetX MNXR176208
